Plasmins (cpd27883) in ModelSEED biochemistry

Synonyms: a plasmin

MetaCyc Plasmins

Formed in:
- plasminogen <=> Plasmins (rxn18102, EC 3.4.21.73)
- Glu-plasminogens <=> Peptides + Plasmins (rxn18142, EC 3.4.23.48)
- H2O + plasminogen <=> Plasmins (rxn42646, EC 3.4.21.68, 3.4.21.73)
- H2O + Glu-plasminogens <=> Plasmins + Peptides-holder (rxn43201, EC 3.4.23.48)
- H2O + a plasminogen <=> Plasmins + Peptides-holder (rxn59091)
- H2O + a plasminogen <=> Plasmins (rxn60159)